Pathway figure: Activation modes in biocatalytic radical cyclization reactions
Paper: Activation modes in biocatalytic radical cyclization reactions. Yuxuan Ye, et al. J Ind Microbiol Biotechnol. 2021 Apr;48(3-4):kuab021. PMC8210684, S1

Caption: Catalytic cycle of cytochromes P450. R–H stands for the substrate. R–OH is the resulting hydroxylated product (some P450s can use the peroxide shunt pathway to directly produce Compound 0 from the substrate-bound high-spin FeIII state using H2O2, bypassing the first three catalytic steps).
